Candidate Homo sapiens genes, from OCR of the figure and alias matching: GRK2, BTK, CSK, PC, ELK1

Caption: G-protein signaling of LW pigs. The DEGs enriched in this pathway were marked with fuchsia frame, upregulated genes were filled with pink and downregulated genes were filled with green.
Paper: Transcriptome Differences in Porcine Alveolar Macrophages from Tongcheng and Large White Pigs in Response to Highly Pathogenic Porcine Reproductive and Respiratory Syndrome Virus (PRRSV) Infection. Wan Liang, et al. Int J Mol Sci. 2017 Jul;18(7):1475. PMC5535966, F8
Pathway figure: G-protein signaling of LW pigs
